Reaction: 3-sulfino-L-alanine carboxy-lyase
KEGG reaction R02466

Equation:
3-Sulfino-L-alanine <=> Hypotaurine + CO2

Compounds:
- CO2 (C00011, CO2)
- Hypotaurine (C00519, C2H7NO2S)
- 3-Sulfino-L-alanine (C00606, C3H7NO4S)

Substrate-product pairs:
- Hypotaurine / 3-Sulfino-L-alanine (RC00299)

Pathways:
- Taurine and hypotaurine metabolism (map00430)
- Metabolic pathways (map01100)

Enzymes:
- glutamate decarboxylase (EC 4.1.1.15)
- sulfinoalanine decarboxylase (EC 4.1.1.29)

Orthologs:
- glutamate decarboxylase (gadB, gadA, K01580): human GAD1, GAD2; budding yeast GAD1; Arabidopsis GAD2, GAD3, GAD4, GAD5, GAD; E. coli gadB, gadA
- sulfinoalanine decarboxylase / aspartate 1-decarboxylase (GADL1, CSAD, K18966): human GADL1, CSAD

Cross-references:
- RHEA: 16880
